# The Uncharacterized Bacterial Protein-6 (UBP6) Family (TC 9.B.254)

Transporter Classification Database family. Class 9: Incompletely Characterized Transport Systems; subclass 9.B: Putative transport proteins.

The Uncharacterized Bacterial Protein-6 (UBP6) Family

The members of this family have sizes of about 600 aas with an N-terminal transmembrane domain of 3 - 8 TMSs, depending on the protein, as well as a C-terminal ATPase domain. They are found in a variety of bacteria, both cultured and unculturable.